Possible Homo sapiens genes, matched automatically to the figure's text: TNF, SYK, SRC, TRADD, TRAF2, TRAF5, BCL10, MALT1, TRAF3, IRAK4, 100187907

Caption: In resting cells, the majority of NF-κB is bound to I-κB inhibitory protein, often IκBκ, which masks the nuclear localisation sequence (NLS) and holds the complex in the cytoplasm. In the ‘conical’ or ‘classical’ NF-κB activation pathway, ligand binding to a cell surface receptor (e.g. tumor necrosis factor-receptor (TNFR) or Toll-like receptor) recruits adaptors (e.g., TRAFs and RIP) leading to the recruitment of an IKK complex directly onto the cytoplasmic adaptors, activating the IKK complex. IKK then phosphorylates IκB at two serine residues, which leads to its ubiquitination and degradation by the proteasome. NF-κB then enters the nucleus to turn on target genes. TNFR activation can also lead to the phosphorylation of p65 at Ser 276 and 536, and recruitment of cofactors such as p/CAF (via PKCβ) to heighten transcription. TCR engagement leads to recruitment and activation of receptor-associated tyrosine kinases of the Src and Syk families. The latter phosphorylate phospholipase C and phosphatidylinositol 3-kinase (PI3K). Phosphorylation of phosphoinositides by PI3K leads to membrane recruitment and activation of PDK1, which may directly phosphorylate and activate PKCθ to control further recruitment of CARMA1 into the signaling complex. Assembly of these molecules into lipid rafts and PKCθ-dependent phosphorylation of CARMA1 initiate recruitment of BCL10 and MALT1 and possibly TRAF6 and TAK1, leading to IKK activation. The general model shown here for TCR signaling can also be applied to BCR signaling, although a role of PDK1 in this pathway needs to be demonstrated and instead of PKCθ, it involves PKCβ. The non-canonical or non-classical pathway differs from the canonical pathway in that only certain receptor signals (e.g., Lymphotoxin B (LTb), B-cell activating factor (BAFF), CD40) activate this pathway and because it proceeds through an IKK complex that contains two IKKα subunits (but not NEMO). In the noncanonical pathway, receptor binding leads to activation of the NF-κB-inducing kinase NIK, which phosphorylates and activates an IKKα complex, which in turn phosphorylates two serine residues adjacent to the ankyrin repeat C-terminal IκB domain of p100, leading to its partial proteolysis and liberation of the p52/RelB complex. This complex then enters the nucleus to turn on target genes. Figure adapted from Edwards et al, 2008 [].
Paper: Transcriptional regulation of cytokine function in airway smooth muscle cells. Deborah Clarke, et al. Pulm Pharmacol Ther. ;22(5):436-445. PMC2736328, F2
Pathway figure: Transcriptional regulation of cytokine function in airway smooth muscle cells
